Organism: Histophilus somni (Haemophilus somnus)

Sub-pathway: chorismate from D-erythrose 4-phosphate and phosphoenolpyruvate
Step 6 of 7: 3-phosphoshikimate 1-carboxyvinyltransferase, gene aroA, UniProt P52310, EC 2.5.1.19
  3-phosphoshikimate + phosphoenolpyruvate => 5-O-(1-carboxyvinyl)-3-phosphoshikimate + phosphate [RHEA:21256]
  Location: Cytoplasm
  Function: Catalyzes the transfer of the enolpyruvyl moiety of phosphoenolpyruvate (PEP) to the 5-hydroxyl of shikimate-3-phosphate (S3P) to produce enolpyruvyl shikimate-3-phosphate and inorganic phosphate.
  Evidence for the pathway: by sequence model

Pathway: chorismate biosynthesis (metabolic intermediate biosynthesis) in Histophilus somni (Haemophilus somnus).
